Reactions of EC class 1.2.1 outside named pathways (BKMS-react)

1. a 2-oxoaldehyde + NAD+ + H2O = a 2-oxo carboxylate + NADH + H+
   enzyme: 2-oxoaldehyde dehydrogenase (NAD+) (EC 1.2.1.23)
   note: natural substrates
   ids: KEGG R01337; MetaCyc 2-OXOALDEHYDE-DEHYDROGENASE-NAD+-RXN; BRENDA BR29394,BS189166
2. an aromatic aldehyde + NADP+ + AMP + diphosphate = an aromatic acid + NADPH + H+ + ATP
   enzyme: carboxylate reductase (NADP+) (EC 1.2.1.30)
   note: general reaction   intermediate (aromatic acyl-adenylate); natural substrates
   ids: KEGG R01490; MetaCyc 1.2.1.30-RXN,RXN-19913; BRENDA BR29398,BS189187,BS460141
3. a 2-oxoaldehyde + NADP+ + H2O = a 2-oxo carboxylate + NADPH + H+
   enzyme: 2-oxoaldehyde dehydrogenase (NADP+) (EC 1.2.1.49)
   note: natural substrates
   ids: KEGG R01338; MetaCyc 2-OXOALDEHYDE-DEHYDROGENASE-NADP+-RXN; BRENDA BR29408,BS189256
4. 2-oxoglutarate + CoA + NADP+ = succinyl-CoA + CO2 + NADPH + H+
   enzyme: oxoglutarate dehydrogenase (NADP+) (EC 1.2.1.52)
   note: natural substrates
   ids: KEGG R00265; MetaCyc OXOGLUTARATE-DEHYDROGENASE-NADP+-RXN; SABIO-RK 770; BRENDA BR29411
5. a long-chain acyl-CoA + 2 NADPH + 2 H+ = a long-chain alcohol + 2 NADP+ + CoA
   enzyme: alcohol-forming fatty acyl-CoA reductase (EC 1.2.1.84)
   note: natural substrates
   ids: MetaCyc RXN-17743; BRENDA BR50148
6. 3,6-anhydro-alpha-L-galactopyranose + NADP+ + H2O = 3,6-anhydro-L-galactonate + NADPH + H+
   enzyme: 3,6-anhydro-alpha-L-galactose dehydrogenase (EC 1.2.1.92)
   note: natural substrates
   ids: MetaCyc RXN-18853; BRENDA BR51174
7. 3,6-anhydro-alpha-L-galactopyranose + NAD+ + H2O = 3,6-anhydro-L-galactonate + NADH + H+
   enzyme: 3,6-anhydro-alpha-L-galactose dehydrogenase (EC 1.2.1.92)
   note: natural substrates
   ids: MetaCyc RXN-18853_WOP; BRENDA BR51174_WOP
8. (S)-2-amino-6-oxohexanoate + NADP+ + AMP + diphosphate = L-2-aminoadipate + NADPH + H+ + ATP
   enzyme: L-2-aminoadipate reductase (EC 1.2.1.95)
   note: natural substrates
   ids: MetaCyc RXN-16756; BRENDA BR51342
9. 2 formate + NADP+ + 2 oxidized ferredoxin [iron-sulfur] cluster = 2 CO2 + NADPH + H+ + 2 reduced ferredoxin [iron-sulfur] cluster
   enzyme: formate dehydrogenase (NADP+, ferredoxin) (EC 1.2.1.B29)
   note: natural substrates, generic, protein
   ids: MetaCyc RXN-21796; BRENDA BR51551
10. L-tyrosinal + NADP+ + AMP + diphosphate = L-tyrosine + NADPH + H+ + ATP
   enzyme: L-tyrosine reductase (EC 1.2.1.101)
   note: natural substrates
   ids: MetaCyc RXN-19914; BRENDA BR52507
11. diacetyl + NADPH = acetoin + NADP+
   enzyme: aldehyde dehydrogenase (NAD+) (EC 1.2.1.3)
   note: natural substrates
   ids: MetaCyc ACETOINDEHYDROG-A-RXN; SABIO-RK 7997; BRENDA BS187375
12. 4-hydroxy-3-methoxybenzyl alcohol + NADP+ = 4-hydroxy-3-methoxybenzaldehyde + NADPH
   enzyme:  (EC 1.2.1)
   note: natural substrates
   ids: MetaCyc RXN-21347; BRENDA BS187528
13. octadecanoyl-CoA + NADH = octadecanal + NAD+ + CoA
   enzyme: hexadecanal dehydrogenase (acylating) (EC 1.2.1.42); long-chain acyl-[acyl-carrier-protein] reductase (EC 1.2.1.80)
   note: natural substrates
   ids: MetaCyc RXN-21950; BRENDA BS189210
14. decanal + NAD+ + H2O = decanoate + NADH
   enzyme: succinate-semialdehyde dehydrogenase [NAD(P)+] (EC 1.2.1.16); aldehyde dehydrogenase (NAD+) (EC 1.2.1.3); retinal dehydrogenase (EC 1.2.1.36); phenylacetaldehyde dehydrogenase (EC 1.2.1.39); long-chain-aldehyde dehydrogenase (EC 1.2.1.48); aldehyde dehydrogenase [NAD(P)+] (EC 1.2.1.5); farnesal dehydrogenase (EC 1.2.1.94)
   note: natural substrates
   ids: MetaCyc RXN-16653; SABIO-RK 6786; BRENDA BS231500
15. dodecanal + NAD+ + H2O = dodecanoate + NADH
   enzyme: aldehyde dehydrogenase (NAD+) (EC 1.2.1.3); long-chain-aldehyde dehydrogenase (EC 1.2.1.48)
   note: natural substrates
   ids: MetaCyc RXN-16654; SABIO-RK 6793; BRENDA BS231501
16. 2,5-dihydroxybenzaldehyde + NADP+ + H2O = 2,5-dihydroxybenzoate + NADPH + H+
   enzyme:  (EC 1.2.1); aldehyde dehydrogenase [NAD(P)+] (EC 1.2.1.5)
   note: natural substrates
   ids: MetaCyc RXN-15478; BRENDA BS231673
17. isobutyraldehyde + CoA + NAD+ = isobutyryl-CoA + NADH
   enzyme: acetaldehyde dehydrogenase (acetylating) (EC 1.2.1.10); propanal dehydrogenase (CoA-propanoylating) (EC 1.2.1.87)
   note: Also acts on acetaldehyde, but more slowly |CITS: [3384801]|.; natural substrates
   ids: MetaCyc RXN-13671; BRENDA BS258013
18. lipoic acid + NADH = dihydrolipoic acid + NAD+
   enzyme: aldehyde dehydrogenase [NAD(P)+] (EC 1.2.1.5)
   note: natural substrates
   ids: MetaCyc RXN-18330; SABIO-RK 12863,15097; BRENDA BS260077
19. syringaldehyde + NAD+ + H2O = syringic acid + NADH
   enzyme: aryl-aldehyde dehydrogenase (EC 1.2.1.29); aldehyde dehydrogenase (NAD+) (EC 1.2.1.3); vanillin dehydrogenase (EC 1.2.1.67)
   note: natural substrates
   ids: MetaCyc RXN-15855; BRENDA BS389844
20. 3-hydroxypropionaldehyde + NAD+ + H2O = 3-hydroxypropanoate + NADH + 2 H+
   enzyme: 2,5-dioxovalerate dehydrogenase (EC 1.2.1.26); aldehyde dehydrogenase (NAD+) (EC 1.2.1.3); aldehyde dehydrogenase [NAD(P)+] (EC 1.2.1.5); 4-(gamma-glutamylamino)butanal dehydrogenase (EC 1.2.1.99)
   note: natural substrates
   ids: MetaCyc RXN0-5455_WOP; BRENDA BS399543
21. 3-hydroxypropionaldehyde + NADP+ + H2O = 3-hydroxypropanoate + NADPH + 2 H+
   enzyme: 2,5-dioxovalerate dehydrogenase (EC 1.2.1.26); 4-(gamma-glutamylamino)butanal dehydrogenase (EC 1.2.1.99)
   note: natural substrates
   ids: MetaCyc RXN0-5455; BRENDA BS414043
22. H2 + NADP+ + 2 oxidized ferredoxin [iron-sulfur] cluster = NADPH + 3 H+ + 2 reduced ferredoxin [iron-sulfur] cluster
   enzyme: formate dehydrogenase (NADP+, ferredoxin) (EC 1.2.1.B29)
   note: natural substrates, generic, protein
   ids: MetaCyc RXN-21795; BRENDA BS433800
23. 4-hydroxybutanoyl-CoA + NADH + H+ = 4-hydroxybutanal + CoA + NAD+
   enzyme: butanal dehydrogenase (EC 1.2.1.57)
   note: natural substrates
   ids: MetaCyc RXN-12594_WOP; BRENDA BS440117
24. 4-hydroxybutanoyl-CoA + NADPH + H+ = 4-hydroxybutanal + CoA + NADP+
   enzyme: butanal dehydrogenase (EC 1.2.1.57)
   note: natural substrates
   ids: MetaCyc RXN-12594; BRENDA BS440118
25. stearoyl-CoA + 2 NADPH + 2 H+ = octadecanol + 2 NADP+ + coenzyme A
   enzyme: alcohol-forming fatty acyl-CoA reductase (EC 1.2.1.84)
   note: natural substrates
   ids: MetaCyc RXN-17744; BRENDA BS441989
26. 1-pyrroline + NAD+ + H2O = 4-aminobutanoate + NADH + H+
   enzyme:  (EC 1.2.1); aminobutyraldehyde dehydrogenase (EC 1.2.1.19)
   note: |FRAME: CPD-6124| forms spontaneously by dehydration of |FRAME: 4-AMINO-BUTYRALDEHYDE|, which is produced by |FRAME: EC-2.6.1.82|.; natural substrates
   ids: MetaCyc 1.5.1.35-RXN; SABIO-RK 12834; BRENDA BS451438
27. a long-chain aldehyde + an [acyl-carrier protein] + NADP+ = a long-chain acyl-[acyl-carrier protein] + NADPH + H+
   enzyme: long-chain acyl-[acyl-carrier-protein] reductase (EC 1.2.1.80)
   note: natural substrates, generic, protein
   ids: BRENDA BR49399
28. a long-chain aldehyde + an [acyl-carrier protein] + NAD+ = a long-chain acyl-[acyl-carrier protein] + NADH + H+
   enzyme: long-chain acyl-[acyl-carrier-protein] reductase (EC 1.2.1.80)
   note: natural substrates, generic, protein
   ids: BRENDA BR49399_WOP
29. formaldehyde + 1-O-(2'-[N-acetyl-L-cysteinyl]amido-2'-deoxy-alpha-D-glucopyranosyl)-D-myo-inositol + NAD+ = S-formylmycothiol + NADH
   enzyme:  (EC 1.2.1)
   note: natural substrates
   ids: KEGG R05307; SABIO-RK 4915; BRENDA BS189296
30. glutathione disulfide + NADH + H+ = 2 glutathione + NAD+
   enzyme: retinal dehydrogenase (EC 1.2.1.36); aldehyde dehydrogenase [NAD(P)+] (EC 1.2.1.5)
   note: NADP+ (see R00115); natural substrates
   ids: KEGG R00094; SABIO-RK 676; BRENDA BS388832
31. 2-Propynal + NAD+ + H2O <=> Propynoate + NADH + H+
   enzyme: aldehyde dehydrogenase (NAD+) (EC 1.2.1.3)
   note: natural substrates
   ids: KEGG R02940; MetaCyc RXN-14224
32. gluconate + NADH = D-glucose + NAD+
   enzyme: L-glutamate gamma-semialdehyde dehydrogenase (EC 1.2.1.88)
   note: natural substrates
   ids: SABIO-RK 7125; BRENDA BS165087_WOP
33. butyraldehyde + NAD+ + H2O = butyrate + NADH + H+
   enzyme: aminobutyraldehyde dehydrogenase (EC 1.2.1.19); glutarate-semialdehyde dehydrogenase (EC 1.2.1.20); succinate-semialdehyde dehydrogenase (NAD+) (EC 1.2.1.24); 2,5-dioxovalerate dehydrogenase (EC 1.2.1.26); aldehyde dehydrogenase (NAD+) (EC 1.2.1.3); aminomuconate-semialdehyde dehydrogenase (EC 1.2.1.32); phenylacetaldehyde dehydrogenase (EC 1.2.1.39); aldehyde dehydrogenase (NADP+) (EC 1.2.1.4); 4-trimethylammoniobutyraldehyde dehydrogenase (EC 1.2.1.47); aldehyde dehydrogenase [NAD(P)+] (EC 1.2.1.5); salicylaldehyde dehydrogenase (EC 1.2.1.65); betaine-aldehyde dehydrogenase (EC 1.2.1.8); 2-hydroxymuconate-6-semialdehyde dehydrogenase (EC 1.2.1.85); 4-(gamma-glutamylamino)butanal dehydrogenase (EC 1.2.1.99)
   note: natural substrates
   ids: SABIO-RK 6490; BRENDA BS189121
34. 2-keto-3-deoxy-D-glucose + NADP+ + H2O = 2-keto-3-deoxy-D-gluconic acid + NADPH + H+
   enzyme: 2-oxoaldehyde dehydrogenase (NADP+) (EC 1.2.1.49)
   note: natural substrates
   ids: SABIO-RK 10124; BRENDA BS189259
35. cis,cis-9,12-octadecadienal + NAD+ + H2O = cis,cis-9,12-octadecadienoic acid + NADH
   enzyme: long-chain-aldehyde dehydrogenase (EC 1.2.1.48)
   note: natural substrates
   ids: SABIO-RK 6789; BRENDA BS258141
36. 4-hydroxy-trans-2-nonenal + NAD+ + H2O = 4-hydroxy-trans-2-nonenoate + NADH + H+
   enzyme: succinate-semialdehyde dehydrogenase (NAD+) (EC 1.2.1.24); aldehyde dehydrogenase (NAD+) (EC 1.2.1.3); retinal dehydrogenase (EC 1.2.1.36)
   note: natural substrates
   ids: SABIO-RK 7338; BRENDA BS371955
37. L-glutamate 5-semialdehyde + phosphate + NAD+ = L-glutamyl 5-phosphate + NADH + H+
   enzyme: glutamate-5-semialdehyde dehydrogenase (EC 1.2.1.41)
   note: natural substrates
   ids: SABIO-RK 11703; BRENDA BS402732
38. 3-methyl-2-oxopentanoate + CoA + NAD+ = 2-methylbutanoyl-CoA + CO2 + NADH
   enzyme: branched-chain alpha-keto acid dehydrogenase system (EC 1.2.1.25)
   note: natural substrates
   ids: SABIO-RK 3001; BRENDA BS460095
39. 3alpha,7alpha-Dihydroxy-5beta-cholestan-26-al + NAD+ + H2O <=> 3alpha,7alpha-Dihydroxy-5beta-cholestanate + NADH + H+
   enzyme: aldehyde dehydrogenase (NAD+) (EC 1.2.1.3)
   note: natural substrates
   ids: KEGG R04506
40. Long-chain acyl-CoA + 2 NADPH + 2 H+ <=> Primary alcohol + 2 NADP+ + CoA
   enzyme: alcohol-forming fatty acyl-CoA reductase (EC 1.2.1.84)
   note: natural substrates, generic
   ids: 
41. LysW-gamma-L-alpha-aminoadipyl 6-phosphate + NADPH + H+ <=> LysW-gamma-L-alpha-aminoadipate 6-semialdehyde + NADP+ + Orthophosphate
   enzyme: [amino group carrier protein]-6-phospho-L-2-aminoadipate reductase (EC 1.2.1.103)
   note: natural substrates
   ids: 
42. Long-chain aldehyde + [Protein]-L-cysteine + NADP+ <=> [Protein]-S-(long-chain-acyl)-L-cysteine + NADPH + H+
   enzyme: long-chain acyl-protein thioester reductase (EC 1.2.1.50)
   note: natural substrates, generic
   ids: 
43. 3-hydroxy-3-methyl-butanal + H2O + NAD+ = 3-hydroxy-3-methylbutanoate + NADH + H+
   enzyme:  (EC 1.2.1)
   note: natural substrates
   ids: MetaCyc RXN-17671
44. 2-hydroxy-2-methyl-butanal + H2O + NAD+ = 2-hydroxy-2-methylbutanoate + NADH + H+
   enzyme:  (EC 1.2.1)
   note: natural substrates
   ids: MetaCyc RXN-17673
45. hydroxypyruvaldehyde phosphate + H2O + NAD+ = 3-phosphooxypyruvate + NADH + H+
   enzyme: aldehyde dehydrogenase (NAD+) (EC 1.2.1.3)
   note: natural substrates
   ids: MetaCyc RXN-17808
46. cis-vaccenoyl-CoA + NADPH + H+ = cis-vaccenyl alcohol + coenzyme A + NADP+
   enzyme: alcohol-forming fatty acyl-CoA reductase (EC 1.2.1.84)
   note: natural substrates
   ids: MetaCyc RXN-19418
47. 18-oxo-oleoyl-CoA + NADP+ + H2O = omega-carboxy-(9Z)-octadec-9-enoyl-CoA + NADPH + H+
   enzyme:  (EC 1.2.1)
   note: natural substrates
   ids: MetaCyc RXN-2122
48. 3-hydroxypyruvate + coenzyme A + NAD+ = glycolyl-CoA + CO2 + NADH
   enzyme: pyruvate dehydrogenase system (EC 1.2.1.104)
   note: natural substrates
   ids: MetaCyc RXN-21229
49. (R)-3-hydroxybutanal + H2O + NAD+ = (R)-3-hydroxybutanoate + NADH + H+
   enzyme: aldehyde dehydrogenase (NAD+) (EC 1.2.1.3)
   note: natural substrates
   ids: MetaCyc RXN-21863
50. (2R)-2-hydroxy-4-oxobutanoate + NADP+ + H2O = (S)-malate + NADPH + H+
   enzyme:  (EC 1.2.1)
   note: natural substrates
   ids: MetaCyc RXN-23224
51. pyruvate + lipoamide = S-acetyldihydrolipoamide + CO2
   enzyme: pyruvate dehydrogenase system (EC 1.2.1.104)
   note: natural substrates
   ids: BRENDA BS231856
52. 2-oxoglutarate + [dihydrolipoyllysine-residue succinyltransferase] lipoyllysine = [dihydrolipoyllysine-residue succinyltransferase] S-succinyldihydrolipoyllysine + CO2
   enzyme: 2-oxoglutarate dehydrogenase system (EC 1.2.1.105)
   note: natural substrates, protein
   ids: BRENDA BR33750
53. 2-oxoglutarate + lipoamide = S-succinyldihydrolipoamide + CO2
   enzyme: 2-oxoglutarate dehydrogenase system (EC 1.2.1.105)
   note: natural substrates
   ids: BRENDA BS231862
54. 3,6-anhydro-alpha-L-galactopyranose + NAD+ + H2O = 3,6-anhydro-alpha-L-galactonate + NADH + H+
   enzyme: 3,6-anhydro-alpha-L-galactose dehydrogenase (EC 1.2.1.92)
   note: natural substrates
   ids: BRENDA BS429148_WOP
55. 3-aminobutanal + NAD+ + H2O = 3-aminobutanoate + NADH + 2 H+
   enzyme: aminobutyraldehyde dehydrogenase (EC 1.2.1.19)
   note: natural substrates
   ids: BRENDA BS440102
56. trans-2-hexadecenal + NAD+ + H2O = trans-2-decenoic acid + NADH
   enzyme: long-chain-aldehyde dehydrogenase (EC 1.2.1.48)
   note: natural substrates
   ids: BRENDA BS425061
57. 13-cis-retinal + NAD+ + H2O = 13-cis-retinoate + NADH
   enzyme: retinal dehydrogenase (EC 1.2.1.36)
   note: natural substrates
   ids: BRENDA BS370766
58. hexadecanoyl-[acyl-carrier protein] + NADH + H+ = hexadecanal + acyl-carrier protein + NAD+
   enzyme: long-chain acyl-[acyl-carrier-protein] reductase (EC 1.2.1.80)
   note: natural substrates, protein
   ids: BRENDA BS417960_WOP
59. fatty acyl-[acyl carrier protein] + NADH + H+ = fatty aldehyde + acyl carrier protein + NAD+
   enzyme: long-chain acyl-[acyl-carrier-protein] reductase (EC 1.2.1.80)
   note: natural substrates, protein
   ids: BRENDA BS413382_WOP
60. 3-deoxygluconosone + NAD+ + H2O = 3-deoxygluconic acid + NADH + H+
   enzyme: 2-oxoaldehyde dehydrogenase (NAD+) (EC 1.2.1.23)
   note: natural substrates
   ids: BRENDA BS189169
61. retinol + NAD+ + H2O = retinoic acid + NADH + H+
   enzyme: aldehyde dehydrogenase (NAD+) (EC 1.2.1.3); retinal dehydrogenase (EC 1.2.1.36); aldehyde dehydrogenase [NAD(P)+] (EC 1.2.1.5)
   note: natural substrates
   ids: BRENDA BS413563
62. aromatic aldehydes + NAD+ + H2O = aromatic acids + NADH
   enzyme: aryl-aldehyde dehydrogenase (EC 1.2.1.29)
   note: natural substrates, generic
   ids: BRENDA BS369992
63. aminobutyraldehyde + NAD+ + H2O = aminobutyrate + NADH + H+
   enzyme: 4-trimethylammoniobutyraldehyde dehydrogenase (EC 1.2.1.47)
   note: natural substrates
   ids: BRENDA BS460138
64. 2-dehydro-3-deoxy-D-glucose + NAD+ + H2O = 2-dehydro-3-deoxy-D-gluconate + NADH + H+
   enzyme: 2-oxoaldehyde dehydrogenase (NAD+) (EC 1.2.1.23)
   note: natural substrates
   ids: BRENDA BS189171
65. arachidonoyl-CoA + NADPH + H+ = arachidonic aldehyde + CoA + NADP+
   enzyme: hexadecanal dehydrogenase (acylating) (EC 1.2.1.42); long-chain acyl-protein thioester reductase (EC 1.2.1.50)
   note: natural substrates
   ids: BRENDA BS424663
66. 2-methyl-1-hexadecanoyl-CoA + NADPH + H+ = 2-methyl-1-hexadecanal + CoA + NADP+
   enzyme: hexadecanal dehydrogenase (acylating) (EC 1.2.1.42)
   note: natural substrates
   ids: BRENDA BS424486
67. heptadecanoyl-CoA + NADPH + H+ = heptadecanal + CoA + NADP+
   enzyme: hexadecanal dehydrogenase (acylating) (EC 1.2.1.42)
   note: natural substrates
   ids: BRENDA BS424827
68. hexacosanoyl-CoA + 2 NADPH + 2 H+ = hexacosanoyl alcohol + 2 NADP+ + coenzyme A
   enzyme: alcohol-forming fatty acyl-CoA reductase (EC 1.2.1.84)
   note: natural substrates
   ids: BRENDA BS440266
69. docosanoyl-CoA + 2 NADPH + 2 H+ = 1-docosanol + CoA + 2 NADP+
   enzyme: alcohol-forming fatty acyl-CoA reductase (EC 1.2.1.84)
   note: natural substrates
   ids: BRENDA BS460182
70. dodecanoyl-CoA + NADPH + H+ = dodecanal + CoA + NADP+
   enzyme: hexadecanal dehydrogenase (acylating) (EC 1.2.1.42); long-chain acyl-protein thioester reductase (EC 1.2.1.50); alcohol-forming fatty acyl-CoA reductase (EC 1.2.1.84); long-chain-fatty-acyl-CoA reductase (EC 1.2.1.B25)
   note: natural substrates
   ids: BRENDA BS424792
71. octadecanoyl-CoA + NADPH + H+ = octadecanal + CoA + NADP+
   enzyme: hexadecanal dehydrogenase (acylating) (EC 1.2.1.42); long-chain acyl-protein thioester reductase (EC 1.2.1.50); long-chain acyl-[acyl-carrier-protein] reductase (EC 1.2.1.80); alcohol-forming fatty acyl-CoA reductase (EC 1.2.1.84); long-chain-fatty-acyl-CoA reductase (EC 1.2.1.B25)
   note: natural substrates
   ids: BRENDA BS189214
72. tetradecanoyl-CoA + NADPH + H+ = tetradecanal + CoA + NADP+
   enzyme: hexadecanal dehydrogenase (acylating) (EC 1.2.1.42); long-chain acyl-protein thioester reductase (EC 1.2.1.50)
   note: natural substrates
   ids: BRENDA BS189213
73. palmitoleoyl-CoA + NADPH + H+ = palmitoleic aldehyde + CoA + NADP+
   enzyme: hexadecanal dehydrogenase (acylating) (EC 1.2.1.42); long-chain acyl-protein thioester reductase (EC 1.2.1.50)
   note: natural substrates
   ids: BRENDA BS424962
74. octanoyl-CoA + NADPH + H+ = octanal + CoA + NADP+
   enzyme: hexadecanal dehydrogenase (acylating) (EC 1.2.1.42)
   note: natural substrates
   ids: BRENDA BS424956
75. tetracosanoyl-CoA + 2 NADPH + 2 H+ = tetracosanoyl alcohol + 2 NADP+ + coenzyme A
   enzyme: alcohol-forming fatty acyl-CoA reductase (EC 1.2.1.84)
   note: natural substrates
   ids: BRENDA BS440407
76. cis-11-hexadecenal + CoA + NADP+ = (E)-hexadec-11-enoyl-CoA + NADPh + H+
   enzyme: hexadecanal dehydrogenase (acylating) (EC 1.2.1.42)
   note: natural substrates
   ids: BRENDA BS424720
77. a fatty acyl-CoA + 2 NADPH + 2 H+ = a fatty aldehyde + CoA + 2 NADP+
   enzyme: hexadecanal dehydrogenase (acylating) (EC 1.2.1.42)
   note: natural substrates, generic
   ids: BRENDA BS460124
78. 3,6-anhydro-alpha-L-galactopyranose + NADP+ + H2O = 3,6-anhydro-alpha-L-galactonate + NADPH + H+
   enzyme: 3,6-anhydro-alpha-L-galactose dehydrogenase (EC 1.2.1.92)
   note: natural substrates
   ids: BRENDA BS429148
79. [amino-group carrier protein LysW]-C-terminal-gamma-(alpha-aminoadipate) phosphate + NADPH + H+ = [amino-group carrier protein LysW]-C-terminal-gamma-aminoadipic semialdehyde + phosphate + NADP+
   enzyme: [amino-group carrier protein]-5-phospho-L-glutamate reductase (EC 1.2.1.106)
   note: natural substrates
   ids: BRENDA BS458714
80. [amino group carrier protein LysW]-gamma-alpha-aminoadipate + NADPH + H+ = [amino group carrier protein LysW]-gamma-aminoadipic semialdehyde + phosphate + NADP+
   enzyme: [amino group carrier protein]-6-phospho-L-2-aminoadipate reductase (EC 1.2.1.103)
   note: natural substrates
   ids: BRENDA BS454693
81. [amino group carrier protein LysW]-gamma-aminoadipic semialdehyde + phosphate + NADP+ = [amino group carrier protein LysW]-gamma-alpha-aminoadipate phosphate + NADPH + H+
   enzyme: [amino group carrier protein]-6-phospho-L-2-aminoadipate reductase (EC 1.2.1.103)
   note: natural substrates
   ids: BRENDA BS454694
82. 2-naphthaldehyde + NADP+ + H2O = 2-naphthoate + NADPH + H+
   enzyme: succinate-semialdehyde dehydrogenase [NAD(P)+] (EC 1.2.1.16)
   note: natural substrates
   ids: BRENDA BS424492
83. (S)-2-amino-6-oxohexanoate + holo-[LYS2 peptidyl-carrier-protein] + NADP+ = L-2-aminoadipyl-[LYS2 peptidyl-carrier-protein] + NADPH + H+
   enzyme: L-2-aminoadipate reductase (EC 1.2.1.95)
   note: natural substrates, generic
   ids: BRENDA BR51344
84. 5'-hydroxyaverantin + NADP+ = (1'S)-5'-oxoaverantin + NADPH + H+
   enzyme: 5'-hydroxyaverantin dehydrogenase (NADP+) (EC 1.2.1.B8)
   note: natural substrates
   ids: BRENDA BR50604
85. hexadecanoyl-[acyl-carrier protein] + NADPH + H+ = hexadecanal + acyl-carrier protein + NADP+
   enzyme: long-chain acyl-protein thioester reductase (EC 1.2.1.50); long-chain acyl-[acyl-carrier-protein] reductase (EC 1.2.1.80)
   note: natural substrates, protein
   ids: BRENDA BS417960
86. fatty acyl-[acyl carrier protein] + NADPH + H+ = fatty aldehyde + acyl carrier protein + NADP+
   enzyme: long-chain acyl-[acyl-carrier-protein] reductase (EC 1.2.1.80)
   note: natural substrates, protein
   ids: BRENDA BS413382
87. stearoyl-[acyl carrier protein] + NADPH + H+ = stearoylaldehyde + acyl carrier protein + NADP+
   enzyme: long-chain acyl-[acyl-carrier-protein] reductase (EC 1.2.1.80)
   note: natural substrates, generic, protein
   ids: BRENDA BS460244
88. acetaldehyde + NADP+ + H2O = succinate + NADPH + H+
   enzyme: succinate-semialdehyde dehydrogenase [NAD(P)+] (EC 1.2.1.16)
   note: natural substrates
   ids: BRENDA BS424626
89. fatty acid + ATP + NADPH + H+ = fatty aldehyde + AMP + diphosphate + NADP+
   enzyme: carboxylate reductase (NADP+) (EC 1.2.1.30)
   note: natural substrates
   ids: BRENDA BS424806
90. aromatic acids + NADPH + H+ + ATP = aromatic aldehydes + NADP+ + AMP + diphosphate + H2O
   enzyme: carboxylate reductase (NADP+) (EC 1.2.1.30)
   note: natural substrates, generic
   ids: BRENDA BS189186
91. a long-chain aldehyde + [protein]-L-cysteine + NADP+ = a [protein]-S-(long-chain fatty acyl)-L-cysteine + NADPH + H+
   enzyme: long-chain acyl-protein thioester reductase (EC 1.2.1.50)
   note: natural substrates, generic
   ids: BRENDA BR29409
92. L-2-aminoadipyl-[LYS2 peptidyl-carrier-protein] + AMP + diphosphate = L-2-aminoadipate + holo-[LYS2 peptidyl-carrier-protein] + ATP
   enzyme: L-2-aminoadipate reductase (EC 1.2.1.95)
   note: natural substrates, generic
   ids: BRENDA BR51343